A KEGG ortholog group

Reactions catalysed:
* 2-Methylbutanoyl-CoA + 5 Methylmalonyl-CoA + 7 Malonyl-CoA + 9 NADPH + 9 H+ <=> 6,8a-Seco-6,8a-deoxy-5-oxoavermectin ''2a'' aglycone + 12 CO2 + 13 CoA + 5 H2O + 9 NADP+ (R06480)
* 2-Methylbutanoyl-CoA + 5 Methylmalonyl-CoA + 7 Malonyl-CoA + 9 NADPH + 9 H+ <=> 6,8a-Seco-6,8a-deoxy-5-oxoavermectin ''1a'' aglycone + 12 CO2 + 13 CoA + 6 H2O + 9 NADP+ (R06481)
* 2-Methylpropanoyl-CoA + 5 Methylmalonyl-CoA + 7 Malonyl-CoA + 9 NADPH + 9 H+ <=> 6,8a-Seco-6,8a-deoxy-5-oxoavermectin ''2b'' aglycone + 12 CO2 + 13 CoA + 5 H2O + 9 NADP+ (R06482)
* 2-Methylpropanoyl-CoA + 5 Methylmalonyl-CoA + 7 Malonyl-CoA + 9 NADPH + 9 H+ <=> 6,8a-Seco-6,8a-deoxy-5-oxoavermectin ''1b'' aglycone + 12 CO2 + 13 CoA + 6 H2O + 9 NADP+ (R06483)

Pathways:
* Biosynthesis of 12-, 14- and 16-membered macrolides (map00522)
* Type I polyketide structures (map01052)
* Metabolic pathways (map01100)

Modules:
* Avermectin biosynthesis, 2-methylbutanoyl-CoA/isobutyryl-CoA => 6,8a-Seco-6,8a-deoxy-5-oxoavermectin 1a/1b aglycone => avermectin A1a/B1a/A1b/B1b (M00777)

Functional classification:
* KEGG Orthology (KO) > Brite Hierarchies > Protein families: metabolism > Polyketide biosynthesis proteins
* Polyketide biosynthesis proteins > Polyketide synthase (PKS) > Modular type I PKS > cis-AT PKS > Avermectin PKS

The ortholog described above: avermectin polyketide synthase AveA4
KEGG ortholog K24569
Symbol: aveA4

References:
* Ikeda H et al. Organization of biosynthetic gene cluster for avermectin in Streptomyces avermitilis: analysis of enzymatic domains in four polyketide synthases. J Ind Microbiol Biotechnol 27:170-6 (2001) doi:10.1038/sj.jim.7000092
* Ikeda H et al. Organization of the biosynthetic gene cluster for the polyketide anthelmintic macrolide avermectin in Streptomyces avermitilis. Proc Natl Acad Sci U S A 96:9509-14 (1999) doi:10.1073/pnas.96.17.9509
